Organism: Mycobacterium leprae (strain TN)

Sub-pathway: L-seryl-tRNA(Sec) from L-serine and tRNA(Sec)
Step 1 of 1: Serine--tRNA ligase, gene serS (ML0082), UniProt Q9CDC1, EC 6.1.1.11
  tRNA(Ser) + L-serine + ATP = L-seryl-tRNA(Ser) + AMP + diphosphate + H(+) [RHEA:12292]
  tRNA(Sec) + L-serine + ATP = L-seryl-tRNA(Sec) + AMP + diphosphate + H(+) [RHEA:42580]
  Location: Cytoplasm
  Function: Catalyzes the attachment of serine to tRNA(Ser). Is also able to aminoacylate tRNA(Sec) with serine, to form the misacylated tRNA L-seryl-tRNA(Sec), which will be further converted into selenocysteinyl-tRNA(Sec).
  Evidence for the pathway: by sequence model

Pathway: selenocysteinyl-tRNA(Sec) biosynthesis (aminoacyl-trna biosynthesis) in Mycobacterium leprae (strain TN).
